AARS protein (gene AARS, UniProt A6QLT9, BMDBP01787)

Organism: Bos taurus
Type: enzyme
General function: Translation, ribosomal structure and biogenesis
Specific function: Catalyzes the attachment of alanine to tRNA(Ala) in a two-step reaction: alanine is first activated by ATP to form Ala-AMP and then transferred to the acceptor end of tRNA(Ala). Also edits incorrectly charged tRNA(Ala) via its editing domain.

Reactions:
Adenosine triphosphate + L-Alanine + tRNA(Ala) => Adenosine monophosphate + Pyrophosphate + L-Alanyl-tRNA(Ala)

Associated metabolites:
trans-Aconitic acid

Pathways:
Alanine Metabolism (SMP0087164); Protein Synthesis: Alanine (SMP0119369)